Organism: Bradyrhizobium sp. (strain ORS 278)

Sub-pathway: L-tryptophan from chorismate
Step 2 of 5: Anthranilate phosphoribosyltransferase, gene trpD (BRADO4109), UniProt A4YVD5, EC 2.4.2.18
  N-(5-phospho-beta-D-ribosyl)anthranilate + diphosphate = 5-phospho-alpha-D-ribose 1-diphosphate + anthranilate [RHEA:11768]
  Cofactors: Mg(2+)
  Evidence for the pathway: by sequence model
Step 3 of 5: N-(5'-phosphoribosyl)anthranilate isomerase, gene trpF (BRADO0092), UniProt A4YJI7, EC 5.3.1.24
  N-(5-phospho-beta-D-ribosyl)anthranilate = 1-(2-carboxyphenylamino)-1-deoxy-D-ribulose 5-phosphate [RHEA:21540]
  Evidence for the pathway: by sequence model
Step 4 of 5: Indole-3-glycerol phosphate synthase, gene trpC (BRADO4110), UniProt A4YVD6, EC 4.1.1.48
  1-(2-carboxyphenylamino)-1-deoxy-D-ribulose 5-phosphate + H(+) = (1S,2R)-1-C-(indol-3-yl)glycerol 3-phosphate + CO2 + H2O [RHEA:23476]
  Evidence for the pathway: by sequence model
Step 5 of 5: Tryptophan synthase alpha chain, gene trpA (BRADO0090), UniProt A4YJI5, EC 4.2.1.20
  (1S,2R)-1-C-(indol-3-yl)glycerol 3-phosphate + L-serine = D-glyceraldehyde 3-phosphate + L-tryptophan + H2O [RHEA:10532]
  Function: The alpha subunit is responsible for the aldol cleavage of indoleglycerol phosphate to indole and glyceraldehyde 3-phosphate.
  Evidence for the pathway: by sequence model
Step 5 of 5: Tryptophan synthase beta chain, gene trpB (BRADO0091), UniProt A4YJI6, EC 4.2.1.20
  (1S,2R)-1-C-(indol-3-yl)glycerol 3-phosphate + L-serine = D-glyceraldehyde 3-phosphate + L-tryptophan + H2O [RHEA:10532]
  Cofactors: pyridoxal 5'-phosphate
  Evidence for the pathway: by sequence model

Pathway: L-tryptophan biosynthesis (amino-acid biosynthesis) in Bradyrhizobium sp. (strain ORS 278).
